Source: MiMeDB, the Microbial Metabolites Database

## Reactions (main precursor => main product)
CL(14:1(9Z)/16:0/16:0/24:1(9Z)) => 2-MLCL(14:1(9Z)/0:0/16:0/24:1(9Z)); enzyme: Cardiolipin-specific deacylase 1, mitochondrial; found in 2 microbes, among them Saccharomyces cerevisiae, Schizosaccharomyces pombe; source RHEA
CL(14:1(9Z)/16:0/16:0/26:0) => 2-MLCL(14:1(9Z)/0:0/16:0/26:0); enzyme: Cardiolipin-specific deacylase 1, mitochondrial; found in 2 microbes, among them Saccharomyces cerevisiae, Schizosaccharomyces pombe; source RHEA
CL(14:1(9Z)/16:0/16:0/26:1(11Z)) => 2-MLCL(14:1(9Z)/0:0/16:0/26:1(11Z)); enzyme: Cardiolipin-specific deacylase 1, mitochondrial; found in 2 microbes, among them Saccharomyces cerevisiae, Schizosaccharomyces pombe; source RHEA
CL(14:1(9Z)/16:0/16:1(11Z)/16:1(11Z)) => 2-MLCL(14:1(9Z)/0:0/16:1(11Z)/16:1(11Z)); enzyme: Cardiolipin-specific deacylase 1, mitochondrial; found in 2 microbes, among them Saccharomyces cerevisiae, Schizosaccharomyces pombe; source RHEA
CL(14:1(9Z)/16:0/16:1(11Z)/16:1(9Z)) => 2-MLCL(14:1(9Z)/0:0/16:1(11Z)/16:1(9Z)); enzyme: Cardiolipin-specific deacylase 1, mitochondrial; found in 2 microbes, among them Saccharomyces cerevisiae, Schizosaccharomyces pombe; source RHEA
CL(14:1(9Z)/16:0/16:1(11Z)/18:0) => 2-MLCL(14:1(9Z)/0:0/16:1(11Z)/18:0); enzyme: Cardiolipin-specific deacylase 1, mitochondrial; found in 2 microbes, among them Saccharomyces cerevisiae, Schizosaccharomyces pombe; source RHEA
CL(14:1(9Z)/16:0/16:1(11Z)/18:1(11Z)) => 2-MLCL(14:1(9Z)/0:0/16:1(11Z)/18:1(11Z)); enzyme: Cardiolipin-specific deacylase 1, mitochondrial; found in 2 microbes, among them Saccharomyces cerevisiae, Schizosaccharomyces pombe; source RHEA
CL(14:1(9Z)/16:0/16:1(11Z)/18:1(9Z)) => 2-MLCL(14:1(9Z)/0:0/16:1(11Z)/18:1(9Z)); enzyme: Cardiolipin-specific deacylase 1, mitochondrial; found in 2 microbes, among them Saccharomyces cerevisiae, Schizosaccharomyces pombe; source RHEA
CL(14:1(9Z)/16:0/16:1(11Z)/20:0) => 2-MLCL(14:1(9Z)/0:0/16:1(11Z)/20:0); enzyme: Cardiolipin-specific deacylase 1, mitochondrial; found in 2 microbes, among them Saccharomyces cerevisiae, Schizosaccharomyces pombe; source RHEA
CL(14:1(9Z)/16:0/16:1(11Z)/20:1(11Z)) => 2-MLCL(14:1(9Z)/0:0/16:1(11Z)/20:1(11Z)); enzyme: Cardiolipin-specific deacylase 1, mitochondrial; found in 2 microbes, among them Saccharomyces cerevisiae, Schizosaccharomyces pombe; source RHEA
CL(14:1(9Z)/16:0/16:1(11Z)/20:1(13Z)) => 2-MLCL(14:1(9Z)/0:0/16:1(11Z)/20:1(13Z)); enzyme: Cardiolipin-specific deacylase 1, mitochondrial; found in 2 microbes, among them Saccharomyces cerevisiae, Schizosaccharomyces pombe; source RHEA
CL(14:1(9Z)/16:0/16:1(11Z)/22:0) => 2-MLCL(14:1(9Z)/0:0/16:1(11Z)/22:0); enzyme: Cardiolipin-specific deacylase 1, mitochondrial; found in 2 microbes, among them Saccharomyces cerevisiae, Schizosaccharomyces pombe; source RHEA
CL(14:1(9Z)/16:0/16:1(11Z)/22:1(11Z)) => 2-MLCL(14:1(9Z)/0:0/16:1(11Z)/22:1(11Z)); enzyme: Cardiolipin-specific deacylase 1, mitochondrial; found in 2 microbes, among them Saccharomyces cerevisiae, Schizosaccharomyces pombe; source RHEA
CL(14:1(9Z)/16:0/16:1(11Z)/22:1(9Z)) => 2-MLCL(14:1(9Z)/0:0/16:1(11Z)/22:1(9Z)); enzyme: Cardiolipin-specific deacylase 1, mitochondrial; found in 2 microbes, among them Saccharomyces cerevisiae, Schizosaccharomyces pombe; source RHEA
CL(14:1(9Z)/16:0/16:1(11Z)/24:0) => 2-MLCL(14:1(9Z)/0:0/16:1(11Z)/24:0); enzyme: Cardiolipin-specific deacylase 1, mitochondrial; found in 2 microbes, among them Saccharomyces cerevisiae, Schizosaccharomyces pombe; source RHEA
CL(14:1(9Z)/16:0/16:1(11Z)/24:1(11Z)) => 2-MLCL(14:1(9Z)/0:0/16:1(11Z)/24:1(11Z)); enzyme: Cardiolipin-specific deacylase 1, mitochondrial; found in 2 microbes, among them Saccharomyces cerevisiae, Schizosaccharomyces pombe; source RHEA
CL(14:1(9Z)/16:0/16:1(11Z)/24:1(9Z)) => 2-MLCL(14:1(9Z)/0:0/16:1(11Z)/24:1(9Z)); enzyme: Cardiolipin-specific deacylase 1, mitochondrial; found in 2 microbes, among them Saccharomyces cerevisiae, Schizosaccharomyces pombe; source RHEA
CL(14:1(9Z)/16:0/16:1(11Z)/26:0) => 2-MLCL(14:1(9Z)/0:0/16:1(11Z)/26:0); enzyme: Cardiolipin-specific deacylase 1, mitochondrial; found in 2 microbes, among them Saccharomyces cerevisiae, Schizosaccharomyces pombe; source RHEA
CL(14:1(9Z)/16:0/16:1(11Z)/26:1(11Z)) => 2-MLCL(14:1(9Z)/0:0/16:1(11Z)/26:1(11Z)); enzyme: Cardiolipin-specific deacylase 1, mitochondrial; found in 2 microbes, among them Saccharomyces cerevisiae, Schizosaccharomyces pombe; source RHEA
CL(14:1(9Z)/16:0/16:1(9Z)/16:1(11Z)) => 2-MLCL(14:1(9Z)/0:0/16:1(9Z)/16:1(11Z)); enzyme: Cardiolipin-specific deacylase 1, mitochondrial; found in 2 microbes, among them Saccharomyces cerevisiae, Schizosaccharomyces pombe; source RHEA
CL(14:1(9Z)/16:0/16:1(9Z)/16:1(9Z)) => 2-MLCL(14:1(9Z)/0:0/16:1(9Z)/16:1(9Z)); enzyme: Cardiolipin-specific deacylase 1, mitochondrial; found in 2 microbes, among them Saccharomyces cerevisiae, Schizosaccharomyces pombe; source RHEA
CL(14:1(9Z)/16:0/16:1(9Z)/18:0) => 2-MLCL(14:1(9Z)/0:0/16:1(9Z)/18:0); enzyme: Cardiolipin-specific deacylase 1, mitochondrial; found in 2 microbes, among them Saccharomyces cerevisiae, Schizosaccharomyces pombe; source RHEA
CL(14:1(9Z)/16:0/16:1(9Z)/18:1(11Z)) => 2-MLCL(14:1(9Z)/0:0/16:1(9Z)/18:1(11Z)); enzyme: Cardiolipin-specific deacylase 1, mitochondrial; found in 2 microbes, among them Saccharomyces cerevisiae, Schizosaccharomyces pombe; source RHEA
CL(14:1(9Z)/16:0/16:1(9Z)/18:1(9Z)) => 2-MLCL(14:1(9Z)/0:0/16:1(9Z)/18:1(9Z)); enzyme: Cardiolipin-specific deacylase 1, mitochondrial; found in 2 microbes, among them Saccharomyces cerevisiae, Schizosaccharomyces pombe; source RHEA
CL(14:1(9Z)/16:0/16:1(9Z)/20:0) => 2-MLCL(14:1(9Z)/0:0/16:1(9Z)/20:0); enzyme: Cardiolipin-specific deacylase 1, mitochondrial; found in 2 microbes, among them Saccharomyces cerevisiae, Schizosaccharomyces pombe; source RHEA
CL(14:1(9Z)/16:1(9Z)/16:1(9Z)/22:0) => 2-MLCL(14:1(9Z)/0:0/16:1(9Z)/22:0); enzyme: Cardiolipin-specific deacylase 1, mitochondrial; found in 2 microbes, among them Saccharomyces cerevisiae, Schizosaccharomyces pombe; source RHEA
CL(14:1(9Z)/16:1(9Z)/16:1(9Z)/22:1(11Z)) => 2-MLCL(14:1(9Z)/0:0/16:1(9Z)/22:1(11Z)); enzyme: Cardiolipin-specific deacylase 1, mitochondrial; found in 2 microbes, among them Saccharomyces cerevisiae, Schizosaccharomyces pombe; source RHEA
CL(14:1(9Z)/16:1(9Z)/16:1(9Z)/22:1(9Z)) => 2-MLCL(14:1(9Z)/0:0/16:1(9Z)/22:1(9Z)); enzyme: Cardiolipin-specific deacylase 1, mitochondrial; found in 2 microbes, among them Saccharomyces cerevisiae, Schizosaccharomyces pombe; source RHEA
CL(14:1(9Z)/16:1(9Z)/16:1(9Z)/24:0) => 2-MLCL(14:1(9Z)/0:0/16:1(9Z)/24:0); enzyme: Cardiolipin-specific deacylase 1, mitochondrial; found in 2 microbes, among them Saccharomyces cerevisiae, Schizosaccharomyces pombe; source RHEA
CL(14:1(9Z)/16:1(9Z)/16:1(9Z)/24:1(11Z)) => 2-MLCL(14:1(9Z)/0:0/16:1(9Z)/24:1(11Z)); enzyme: Cardiolipin-specific deacylase 1, mitochondrial; found in 2 microbes, among them Saccharomyces cerevisiae, Schizosaccharomyces pombe; source RHEA
CL(14:1(9Z)/16:1(9Z)/16:1(9Z)/24:1(9Z)) => 2-MLCL(14:1(9Z)/0:0/16:1(9Z)/24:1(9Z)); enzyme: Cardiolipin-specific deacylase 1, mitochondrial; found in 2 microbes, among them Saccharomyces cerevisiae, Schizosaccharomyces pombe; source RHEA
CL(14:1(9Z)/16:1(9Z)/16:1(9Z)/26:0) => 2-MLCL(14:1(9Z)/0:0/16:1(9Z)/26:0); enzyme: Cardiolipin-specific deacylase 1, mitochondrial; found in 2 microbes, among them Saccharomyces cerevisiae, Schizosaccharomyces pombe; source RHEA
CL(14:1(9Z)/16:1(9Z)/16:1(9Z)/26:1(11Z)) => 2-MLCL(14:1(9Z)/0:0/16:1(9Z)/26:1(11Z)); enzyme: Cardiolipin-specific deacylase 1, mitochondrial; found in 2 microbes, among them Saccharomyces cerevisiae, Schizosaccharomyces pombe; source RHEA
CL(14:1(9Z)/16:1(9Z)/18:0/18:0) => 2-MLCL(14:1(9Z)/0:0/18:0/18:0); enzyme: Cardiolipin-specific deacylase 1, mitochondrial; found in 2 microbes, among them Saccharomyces cerevisiae, Schizosaccharomyces pombe; source RHEA
CL(14:1(9Z)/16:1(9Z)/18:0/18:1(11Z)) => 2-MLCL(14:1(9Z)/0:0/18:0/18:1(11Z)); enzyme: Cardiolipin-specific deacylase 1, mitochondrial; found in 2 microbes, among them Saccharomyces cerevisiae, Schizosaccharomyces pombe; source RHEA
CL(14:1(9Z)/16:1(9Z)/18:0/18:1(9Z)) => 2-MLCL(14:1(9Z)/0:0/18:0/18:1(9Z)); enzyme: Cardiolipin-specific deacylase 1, mitochondrial; found in 2 microbes, among them Saccharomyces cerevisiae, Schizosaccharomyces pombe; source RHEA
CL(14:1(9Z)/16:1(9Z)/18:0/20:0) => 2-MLCL(14:1(9Z)/0:0/18:0/20:0); enzyme: Cardiolipin-specific deacylase 1, mitochondrial; found in 2 microbes, among them Saccharomyces cerevisiae, Schizosaccharomyces pombe; source RHEA
CL(14:1(9Z)/16:1(9Z)/18:0/20:1(11Z)) => 2-MLCL(14:1(9Z)/0:0/18:0/20:1(11Z)); enzyme: Cardiolipin-specific deacylase 1, mitochondrial; found in 2 microbes, among them Saccharomyces cerevisiae, Schizosaccharomyces pombe; source RHEA
CL(14:1(9Z)/16:1(9Z)/18:0/20:1(13Z)) => 2-MLCL(14:1(9Z)/0:0/18:0/20:1(13Z)); enzyme: Cardiolipin-specific deacylase 1, mitochondrial; found in 2 microbes, among them Saccharomyces cerevisiae, Schizosaccharomyces pombe; source RHEA
CL(14:1(9Z)/16:1(9Z)/18:0/22:0) => 2-MLCL(14:1(9Z)/0:0/18:0/22:0); enzyme: Cardiolipin-specific deacylase 1, mitochondrial; found in 2 microbes, among them Saccharomyces cerevisiae, Schizosaccharomyces pombe; source RHEA
CL(14:1(9Z)/16:1(9Z)/18:0/22:1(11Z)) => 2-MLCL(14:1(9Z)/0:0/18:0/22:1(11Z)); enzyme: Cardiolipin-specific deacylase 1, mitochondrial; found in 2 microbes, among them Saccharomyces cerevisiae, Schizosaccharomyces pombe; source RHEA
CL(14:1(9Z)/16:1(9Z)/18:0/22:1(9Z)) => 2-MLCL(14:1(9Z)/0:0/18:0/22:1(9Z)); enzyme: Cardiolipin-specific deacylase 1, mitochondrial; found in 2 microbes, among them Saccharomyces cerevisiae, Schizosaccharomyces pombe; source RHEA
CL(14:1(9Z)/16:1(9Z)/18:0/24:0) => 2-MLCL(14:1(9Z)/0:0/18:0/24:0); enzyme: Cardiolipin-specific deacylase 1, mitochondrial; found in 2 microbes, among them Saccharomyces cerevisiae, Schizosaccharomyces pombe; source RHEA
CL(14:1(9Z)/16:1(9Z)/18:0/24:1(11Z)) => 2-MLCL(14:1(9Z)/0:0/18:0/24:1(11Z)); enzyme: Cardiolipin-specific deacylase 1, mitochondrial; found in 2 microbes, among them Saccharomyces cerevisiae, Schizosaccharomyces pombe; source RHEA
CL(14:1(9Z)/16:1(9Z)/18:0/24:1(9Z)) => 2-MLCL(14:1(9Z)/0:0/18:0/24:1(9Z)); enzyme: Cardiolipin-specific deacylase 1, mitochondrial; found in 2 microbes, among them Saccharomyces cerevisiae, Schizosaccharomyces pombe; source RHEA
CL(14:1(9Z)/16:1(9Z)/18:1(11Z)/18:1(11Z)) => 2-MLCL(14:1(9Z)/0:0/18:1(11Z)/18:1(11Z)); enzyme: Cardiolipin-specific deacylase 1, mitochondrial; found in 2 microbes, among them Saccharomyces cerevisiae, Schizosaccharomyces pombe; source RHEA
CL(14:1(9Z)/16:1(9Z)/18:1(11Z)/18:1(9Z)) => 2-MLCL(14:1(9Z)/0:0/18:1(11Z)/18:1(9Z)); enzyme: Cardiolipin-specific deacylase 1, mitochondrial; found in 2 microbes, among them Saccharomyces cerevisiae, Schizosaccharomyces pombe; source RHEA
CL(14:1(9Z)/16:1(9Z)/18:1(11Z)/20:0) => 2-MLCL(14:1(9Z)/0:0/18:1(11Z)/20:0); enzyme: Cardiolipin-specific deacylase 1, mitochondrial; found in 2 microbes, among them Saccharomyces cerevisiae, Schizosaccharomyces pombe; source RHEA
CL(14:1(9Z)/16:1(9Z)/18:1(11Z)/20:1(11Z)) => 2-MLCL(14:1(9Z)/0:0/18:1(11Z)/20:1(11Z)); enzyme: Cardiolipin-specific deacylase 1, mitochondrial; found in 2 microbes, among them Saccharomyces cerevisiae, Schizosaccharomyces pombe; source RHEA
CL(14:1(9Z)/16:1(9Z)/18:1(11Z)/20:1(13Z)) => 2-MLCL(14:1(9Z)/0:0/18:1(11Z)/20:1(13Z)); enzyme: Cardiolipin-specific deacylase 1, mitochondrial; found in 2 microbes, among them Saccharomyces cerevisiae, Schizosaccharomyces pombe; source RHEA
CL(14:1(9Z)/20:1(13Z)/14:1(11Z)/20:1(11Z)) => 2-MLCL(14:1(9Z)/0:0/14:1(11Z)/20:1(11Z)); enzyme: Cardiolipin-specific deacylase 1, mitochondrial; found in 2 microbes, among them Saccharomyces cerevisiae, Schizosaccharomyces pombe; source RHEA
CL(14:1(9Z)/20:1(13Z)/14:1(11Z)/20:1(13Z)) => 2-MLCL(14:1(9Z)/0:0/14:1(11Z)/20:1(13Z)); enzyme: Cardiolipin-specific deacylase 1, mitochondrial; found in 2 microbes, among them Saccharomyces cerevisiae, Schizosaccharomyces pombe; source RHEA
CL(14:1(9Z)/20:1(13Z)/14:1(9Z)/20:1(13Z)) => 2-MLCL(14:1(9Z)/0:0/14:1(9Z)/20:1(13Z)); enzyme: Cardiolipin-specific deacylase 1, mitochondrial; found in 2 microbes, among them Saccharomyces cerevisiae, Schizosaccharomyces pombe; source RHEA
CL(14:1(9Z)/22:1(11Z)/14:1(9Z)/22:1(9Z)) => 2-MLCL(14:1(9Z)/22:1(11Z)/14:1(9Z)/0:0); enzyme: Cardiolipin-specific deacylase 1, mitochondrial; found in 2 microbes, among them Saccharomyces cerevisiae, Schizosaccharomyces pombe; source RHEA
CL(14:1(9Z)/22:1(9Z)/14:1(11Z)/22:1(9Z)) => 2-MLCL(14:1(9Z)/0:0/14:1(11Z)/22:1(9Z)); enzyme: Cardiolipin-specific deacylase 1, mitochondrial; found in 2 microbes, among them Saccharomyces cerevisiae, Schizosaccharomyces pombe; source RHEA
CL(14:1(9Z)/22:1(9Z)/14:1(9Z)/22:1(11Z)) => 2-MLCL(14:1(9Z)/0:0/14:1(9Z)/22:1(11Z)); enzyme: Cardiolipin-specific deacylase 1, mitochondrial; found in 2 microbes, among them Saccharomyces cerevisiae, Schizosaccharomyces pombe; source RHEA
CL(14:1(9Z)/22:1(9Z)/14:1(9Z)/22:1(9Z)) => 2-MLCL(14:1(9Z)/0:0/14:1(9Z)/22:1(9Z)); enzyme: Cardiolipin-specific deacylase 1, mitochondrial; found in 2 microbes, among them Saccharomyces cerevisiae, Schizosaccharomyces pombe; source RHEA
CL(15:0/12:0(3-OH)/15:0/12:0(3-OH)) => 2-MLCL(15:0/12:0(3-OH)/15:0/0:0); enzyme: Cardiolipin-specific deacylase 1, mitochondrial; found in 2 microbes, among them Saccharomyces cerevisiae, Schizosaccharomyces pombe; source RHEA
CL(15:0/15:0/16:0/20:1(13Z)) => 2-MLCL(15:0/0:0/16:0/20:1(13Z)); enzyme: Cardiolipin-specific deacylase 1, mitochondrial; found in 2 microbes, among them Saccharomyces cerevisiae, Schizosaccharomyces pombe; source RHEA
CL(15:0/15:0/16:0/22:0) => 2-MLCL(15:0/0:0/16:0/22:0); enzyme: Cardiolipin-specific deacylase 1, mitochondrial; found in 2 microbes, among them Saccharomyces cerevisiae, Schizosaccharomyces pombe; source RHEA
CL(15:0/15:0/16:0/22:1(11Z)) => 2-MLCL(15:0/0:0/16:0/22:1(11Z)); enzyme: Cardiolipin-specific deacylase 1, mitochondrial; found in 2 microbes, among them Saccharomyces cerevisiae, Schizosaccharomyces pombe; source RHEA
CL(15:0/15:0/16:0/22:1(9Z)) => 2-MLCL(15:0/0:0/16:0/22:1(9Z)); enzyme: Cardiolipin-specific deacylase 1, mitochondrial; found in 2 microbes, among them Saccharomyces cerevisiae, Schizosaccharomyces pombe; source RHEA
CL(15:0/15:0/16:0/24:0) => 2-MLCL(15:0/0:0/16:0/24:0); enzyme: Cardiolipin-specific deacylase 1, mitochondrial; found in 2 microbes, among them Saccharomyces cerevisiae, Schizosaccharomyces pombe; source RHEA
CL(15:0/15:0/16:0/24:1(11Z)) => 2-MLCL(15:0/0:0/16:0/24:1(11Z)); enzyme: Cardiolipin-specific deacylase 1, mitochondrial; found in 2 microbes, among them Saccharomyces cerevisiae, Schizosaccharomyces pombe; source RHEA
CL(15:0/15:0/16:0/24:1(9Z)) => 2-MLCL(15:0/0:0/16:0/24:1(9Z)); enzyme: Cardiolipin-specific deacylase 1, mitochondrial; found in 2 microbes, among them Saccharomyces cerevisiae, Schizosaccharomyces pombe; source RHEA
CL(15:0/15:0/16:0/26:0) => 2-MLCL(15:0/0:0/16:0/26:0); enzyme: Cardiolipin-specific deacylase 1, mitochondrial; found in 2 microbes, among them Saccharomyces cerevisiae, Schizosaccharomyces pombe; source RHEA
CL(15:0/15:0/16:0/26:1(11Z)) => 2-MLCL(15:0/0:0/16:0/26:1(11Z)); enzyme: Cardiolipin-specific deacylase 1, mitochondrial; found in 2 microbes, among them Saccharomyces cerevisiae, Schizosaccharomyces pombe; source RHEA
CL(15:0/15:0/16:1(11Z)/18:0) => 2-MLCL(15:0/0:0/16:1(11Z)/18:0); enzyme: Cardiolipin-specific deacylase 1, mitochondrial; found in 2 microbes, among them Saccharomyces cerevisiae, Schizosaccharomyces pombe; source RHEA
CL(15:0/15:0/16:1(11Z)/18:1(11Z)) => 2-MLCL(15:0/0:0/16:1(11Z)/18:1(11Z)); enzyme: Cardiolipin-specific deacylase 1, mitochondrial; found in 2 microbes, among them Saccharomyces cerevisiae, Schizosaccharomyces pombe; source RHEA
CL(15:0/15:0/16:1(11Z)/18:1(9Z)) => 2-MLCL(15:0/0:0/16:1(11Z)/18:1(9Z)); enzyme: Cardiolipin-specific deacylase 1, mitochondrial; found in 2 microbes, among them Saccharomyces cerevisiae, Schizosaccharomyces pombe; source RHEA
CL(15:0/15:0/16:1(11Z)/20:0) => 2-MLCL(15:0/0:0/16:1(11Z)/20:0); enzyme: Cardiolipin-specific deacylase 1, mitochondrial; found in 2 microbes, among them Saccharomyces cerevisiae, Schizosaccharomyces pombe; source RHEA
CL(15:0/15:0/16:1(11Z)/20:1(11Z)) => 2-MLCL(15:0/0:0/16:1(11Z)/20:1(11Z)); enzyme: Cardiolipin-specific deacylase 1, mitochondrial; found in 2 microbes, among them Saccharomyces cerevisiae, Schizosaccharomyces pombe; source RHEA
CL(15:0/15:0/16:1(11Z)/20:1(13Z)) => 2-MLCL(15:0/0:0/16:1(11Z)/20:1(13Z)); enzyme: Cardiolipin-specific deacylase 1, mitochondrial; found in 2 microbes, among them Saccharomyces cerevisiae, Schizosaccharomyces pombe; source RHEA
CL(15:0/15:0/16:1(11Z)/22:0) => 2-MLCL(15:0/0:0/16:1(11Z)/22:0); enzyme: Cardiolipin-specific deacylase 1, mitochondrial; found in 2 microbes, among them Saccharomyces cerevisiae, Schizosaccharomyces pombe; source RHEA
CL(15:0/15:0/16:1(11Z)/22:1(11Z)) => 2-MLCL(15:0/0:0/16:1(11Z)/22:1(11Z)); enzyme: Cardiolipin-specific deacylase 1, mitochondrial; found in 2 microbes, among them Saccharomyces cerevisiae, Schizosaccharomyces pombe; source RHEA
CL(15:0/15:0/16:1(11Z)/22:1(9Z)) => 2-MLCL(15:0/0:0/16:1(11Z)/22:1(9Z)); enzyme: Cardiolipin-specific deacylase 1, mitochondrial; found in 2 microbes, among them Saccharomyces cerevisiae, Schizosaccharomyces pombe; source RHEA
CL(15:0/15:0/16:1(11Z)/24:0) => 2-MLCL(15:0/0:0/16:1(11Z)/24:0); enzyme: Cardiolipin-specific deacylase 1, mitochondrial; found in 2 microbes, among them Saccharomyces cerevisiae, Schizosaccharomyces pombe; source RHEA
CL(15:0/15:0/16:1(11Z)/24:1(11Z)) => 2-MLCL(15:0/0:0/16:1(11Z)/24:1(11Z)); enzyme: Cardiolipin-specific deacylase 1, mitochondrial; found in 2 microbes, among them Saccharomyces cerevisiae, Schizosaccharomyces pombe; source RHEA
CL(15:0/15:0/16:1(11Z)/24:1(9Z)) => 2-MLCL(15:0/0:0/16:1(11Z)/24:1(9Z)); enzyme: Cardiolipin-specific deacylase 1, mitochondrial; found in 2 microbes, among them Saccharomyces cerevisiae, Schizosaccharomyces pombe; source RHEA
CL(15:0/15:0/16:1(11Z)/26:0) => 2-MLCL(15:0/0:0/16:1(11Z)/26:0); enzyme: Cardiolipin-specific deacylase 1, mitochondrial; found in 2 microbes, among them Saccharomyces cerevisiae, Schizosaccharomyces pombe; source RHEA

Reaction type: Deacylation